Pathway figure: Targeting cellular senescence in cancer and aging: roles of p53 and its isoforms
Paper: Targeting cellular senescence in cancer and aging: roles of p53 and its isoforms. Jessica Beck, et al. Carcinogenesis. 2020 Aug;41(8):1017-1029. PMC7422622, F1
Possible Homo sapiens genes, matched automatically to the figure's text: MMP1, IGFBP7, TFPI, THBS1, HGF

Caption: SASP mediates the non-cell-autonomous effects of cellular senescence. The factors secreted as part of SASP (senescence-associated secretory phenotype) mediate a variety of effects including epithelial hyperplasia, tumor growth and extracellular matrix remodeling. These factors also serve to reinforce cellular senescence by inducing senescence programming in adjacent cells. Abbreviations: GROα, growth-regulated oncogene-α; HGF, hepatocyte growth factor; IGFBP7, insulin-like growth factor-binding protein 7; IL, interleukin; MCP-1, monocyte chemoattractant protein-1; MMP, matrix metalloproteinase; PAI1, plasminogen activator inhibitor-1; TFPI, tissue factor pathway inhibitor; THBS1, thrombospondin-1; VEGF, vascular endothelial growth factor.
